Organism: Saccharomyces cerevisiae S288C
Source: CYC2008 curated catalogue

Subunits:
- NTR2
- PRP43
- SPP382

Method: Two-hybrid,Affinity Capture-Western,Co-purification
References: PMID 16357217

Complex: Ntr1p/Ntr2p/Prp43p complex